Relations of Homo sapiens MIR548N in Comparative Toxicogenomics Database, through Pathway Commons

MIR548N is affected by Arsenic [PMID 25304211]; arsenite(3-) [PMID 22728250].